# T-box(Asp) regulon

Organism: Lactobacillus casei ATCC 334
Source: RegPrecise 3
Regulator type: RNA regulatory element
Size: 2 genes in 1 operons
Method: comparative genomics reconstruction; positions are relative to the first gene's start codon

Regulated operons:
Operon hisS-aspS
  Element: ACTAAGACCTGTGAC... at -361 (score 50.9)
  hisS (LSEI_1527): Histidyl-tRNA synthetase (EC 6.1.1.21)
  aspS (LSEI_1526): Aspartyl-tRNA synthetase (EC 6.1.1.12)

Biological process: Amino acid metabolism
Effector: Asp-tRNA
Regulator family: RF00230
Regulog: T-box(Asp) - Lactobacillaceae
